Relations of Homo sapiens FTH1P3 in Comparative Toxicogenomics Database, through Pathway Commons

FTH1P3 is affected by Arsenic [PMID 25304211, 32525701]; Silver [PMID 24974767]; chloropicrin [PMID 26352163]; crocidolite asbestos [PMID 29523930]; folic acid [PMID 27293554]; sulforaphane [PMID 26833863]; temozolomide [PMID 31758290]; zoledronic acid [PMID 24714768].